DNAJB11 (Homo sapiens): relations recorded in Comparative Toxicogenomics Database
Gene-to-gene relations here were derived automatically, often by joining two papers through a shared chemical. They need not mean that one gene acts on the other.

DNAJB11 has its state changed by ABCC1 [PMID 12018890, 23052202, 26598702]; ADIPOQ [PMID 19081562, 27156127]; AKR1C3 [PMID 19010312, 20036328, 27156127]; AQP9 [PMID 15336539, 16968895, 19100828, 23563754, 25953102, 26598702]; BMP15 [PMID 22366471, 27156127]; BMP2 [PMID 23313114, 27156127]; CGA [PMID 19501113, 20378682, 22451503, 27156127]; CGB3 [PMID 8263139, 18191855, 19368227, 20130263, 22429990, 22461451 and 2 more]; CGB5 [PMID 8263139, 18191855, 19368227, 20130263, 22429990, 22461451 and 2 more]; CGB8 [PMID 8263139, 18191855, 19368227, 20130263, 22429990, 22461451 and 2 more]; COMT [PMID 15288375, 27156127]; CSF3 [PMID 22940758, 26598702]; CYP19A1 [PMID 9435150, 16024248, 16030167, 16054388, 16569475, 21259292 and 4 more]; CYP1A1 [PMID 27156127, 31374317]; CYP2C19 [PMID 9714305, 27156127]; ESR1 [PMID 16061840, 27156127]; ESRRA [PMID 20351196, 27156127]; FGF8 [PMID 27156127]; FGF9 [PMID 22798350, 27156127]; FSHB [PMID 8263139, 17028438, 18535249, 19081562, 19501113, 22067323 and 12 more]; GDF9 [PMID 22366471, 27156127]; HSD17B1 [PMID 16054388, 18855374, 27156127]; HSD17B12 [PMID 16166196, 17280614, 17641292, 27156127]; HSD17B2 [PMID 16054388, 27156127]; HSD17B4 [PMID 16054388, 27156127].
DNAJB11 has its state changed by HSD17B7 [PMID 16054388, 27156127]; IGF1 [PMID 17656051, 19081562, 21239528, 21315524, 22798350, 23152920 and 2 more]; IGF2 [PMID 24055520, 27156127]; LHB [PMID 8263139, 19394185, 23433069, 27156127]; NAMPT [PMID 23315983, 27156127]; OGA; PRL [PMID 2943108, 12650681, 27156127]; SLC2A1 [PMID 17064664, 26598702]; SULT1E1 [PMID 27156127]; TGFB1 [PMID 18635743, 27156127]; TNF [PMID 16030167, 27156127].
DNAJB11 is affected by 17beta-estradiol [PMID 27156127]; 17beta-hydroxy-5alpha-androstan-3-one [PMID 29581250]; Arsenic Trioxide [PMID 26598702]; Cuprizon [PMID 34122009]; FR900359 [PMID 37730182]; aflatoxin B1 [PMID 27153756]; benzatropine [PMID 34122009]; bisphenol A [PMID 21786754, 25181051, 25912373, 30903817, 37567409]; bufalin [PMID 23091618]; caffeic acid [PMID 19442820]; chenodeoxycholic acid [PMID 32152650]; cisplatin [PMID 19561079]; clozapine [PMID 34122009]; cyclosporin A [PMID 20106945, 21632981, 25562108, 27344345, 27989131, 32152650]; deoxycholic acid [PMID 32152650]; doxorubicin [PMID 29803840, 30261314]; enzyme inhibitor [PMID 23301498]; glycochenodeoxycholic acid [PMID 32152650]; glycocholic acid [PMID 32152650]; glycodeoxycholic acid [PMID 32152650]; haloperidol [PMID 34122009]; ivermectin [PMID 32959892]; lead(0) [PMID 37386098]; nefazodone [PMID 32152650]; nickel atom [PMID 24768652, 25583101].
DNAJB11 is affected by obeticholic acid [PMID 27939613]; sodium arsenite [PMID 28589171, 28595984, 34032870]; sunitinib [PMID 31533062]; temozolomide [PMID 31758290]; tetrahydropalmatine [PMID 20109541]; thapsigargin [PMID 19442820, 22378314, 29453283, 35544339]; titanium dioxide [PMID 30910687]; trichostatin A [PMID 28542535]; tunicamycin [PMID 22378314, 29453283]; valproic acid [PMID 17292431, 23179753, 25979313, 27188386, 29154799]; vorinostat [PMID 20543569].
DNAJB11 is in a complex with ESR1; HSPA5.